Curated chemical-gene interactions, Comparative Toxicogenomics Database
Organism: Mus musculus

The compound results in increased expression of protein:
- Hmox1 (PMID 29191728)

The compound results in increased expression of mRNA:
- Il10 (PMID 29191728)

The compound results in increased phosphorylation of protein:
- Mapk14 (PMID 29191728)

Interactions in context:
- the compound inhibits the reaction [Lipopolysaccharides results in increased cleavage of CASP1 protein] (PMID 29191728)
- [LEPR protein affects the susceptibility to the compound] which affects the expression of HMOX1 protein (PMID 29191728)
- [Lipopolysaccharides co-treated with the compound] results in increased expression of HMOX1 protein (PMID 29191728)
- the compound inhibits the reaction [Lipopolysaccharides results in decreased expression of IL10 mRNA] (PMID 29191728)
- the compound inhibits the reaction [Lipopolysaccharides results in increased expression of IL1B mRNA] (PMID 29191728)
- the compound inhibits the reaction [Lipopolysaccharides results in increased metabolism of IL1B protein] (PMID 29191728)
- the compound inhibits the reaction [Lipopolysaccharides results in increased expression of IL6 mRNA] (PMID 29191728)
- LEPR protein affects the susceptibility to the compound (PMID 29191728)
- [LEPR protein affects the susceptibility to the compound] which affects the expression of NOS2 protein (PMID 29191728)
- the compound promotes the reaction [Lipopolysaccharides results in increased phosphorylation of MAPK14 protein] (PMID 29191728)
- SB 203580 inhibits the reaction [the compound results in increased phosphorylation of MAPK14 protein] (PMID 29191728)
- the compound inhibits the reaction [Lipopolysaccharides results in increased degradation of NFKBIA protein] (PMID 29191728)
- the compound inhibits the reaction [Lipopolysaccharides results in increased expression of NLRP3 mRNA] (PMID 29191728)
- the compound inhibits the reaction [Lipopolysaccharides results in increased expression of NOS2 mRNA] (PMID 29191728)
- the compound inhibits the reaction [Lipopolysaccharides results in increased expression of NOS2 protein] (PMID 29191728)
- the compound promotes the reaction [SB 203580 inhibits the reaction [Lipopolysaccharides results in increased expression of NOS2 protein]] (PMID 29191728)
- the compound inhibits the reaction [Lipopolysaccharides affects the localization of RELA protein] (PMID 29191728)
- the compound inhibits the reaction [Lipopolysaccharides results in increased expression of TNF mRNA] (PMID 29191728)

Effects on cell and tissue processes:
- the compound affects the reaction [LEPR protein affects microglial cell proliferation], in Retina (PMID 29191728)

Compound: 1-dodecylsulfonyl-5N,6O-oxomethylidenenojirimycin (MeSH C000626913)
